Regulated entity: EPHA2
Type: protein
Organism: Homo sapiens
Identifier: P29317
Protein name: Ephrin type-A receptor 2

Curated causal relations that act on it:
EFNA1 (Ephrin-A1) up-regulates EPHA2 by binding.
  Evidence (PMID 9330863; Homo sapiens): Receptors of the epha group preferentially interact with glycosylphosphatidylinositol (gpi)-linked ligands (of the ephrin-a subclass, which comprises five ligands), while receptors of the ephb group preferentially interact with transmembrane ligands (of the ephrin-b subclass, which comprises three ligands) (table 1). In either case, binding of a ligand results in eph receptor autophosphorylation on tyrosine residues and activation of the kinase activity of the eph receptor
  Evidence (PMID 9576626; Homo sapiens): Ephrin-a1 binds and activates the tyrosine kinase activity of eph-a2, and has a dissociation constant of 20_30 nm

EFNA2 (Ephrin-A2) up-regulates EPHA2 by binding.
  Evidence (PMID 10072375; Homo sapiens): Ephrin-a ligands (named ephrin-a1_ephrin-a5) are anchored in the plasma membrane through a gpi-linkage, and each can bind any of the epha subclass of receptors (epha1_epha8)

EFNA3 (Ephrin-A3) up-regulates EPHA2 by binding.
  Evidence (PMID 9330863; Homo sapiens): The eph family of receptors.

EFNA5 (Ephrin-A5) up-regulates EPHA2 by binding.
  Evidence (PMID 9330863; Homo sapiens): Members of the epha subfamily of receptor tyrosine kinases and their ephrin-a ligands have been implicated in the guidance of retinal axons along the anterior-posterior axis of the chick optic tectum.

AKT1 (RAC-alpha serine/threonine-protein kinase) up-regulates the activity of EPHA2 by phosphorylation at Ser897 (RVSIRLPsTSGSEGV).
  Evidence (PMID 35869144; Homo sapiens): As non-canonical EphA2 activation requires phosphorylation of EphA2 at serine 897 by pAkt (Fig. 2b), we sought to determine the effect of PTEN-mediated Akt regulation on invasion.

EPHA2 (Ephrin type-A receptor 2) up-regulates EPHA2 by phosphorylation at Tyr588 (QLKPLKTyVDPHTYE), Tyr735 (KYLANMNyVHRDLAA), Tyr772 (EDDPEATyTTSGGKI).
  Evidence (PMID 18387945; Homo sapiens): The binding of ephrin ligands to eph receptors induces the transphosphorylation of the cytoplasmic domains and initiates kinase activity.Taken together, these results suggest that tyr587, tyr593, tyr771, and tyr734 are likely to be autophospho-rylated in vascular endothelial cells.

EPHA2 (Ephrin type-A receptor 2) up-regulates the activity of EPHA2 by phosphorylation at Tyr594 (TYVDPHTyEDPNQAV).
  Evidence (PMID 18387945; Homo sapiens): The binding of ephrin ligands to eph receptors induces the transphosphorylation of the cytoplasmic domains and initiates kinase activity.Taken together, these results suggest that tyr587, tyr593, tyr771, and tyr734 are likely to be autophospho-rylated in vascular endothelial cells.

RPS6KA1 (Ribosomal protein S6 kinase alpha-1) up-regulates the activity of EPHA2 by phosphorylation at Ser897 (RVSIRLPsTSGSEGV).
  Evidence (PMID 32574556; Homo sapiens): These comprehensive analyses indicate that high matrix stiffness activates ERK/RSK1-mediated EPHA2 non-canonical signalling to induce LYN activation, TWIST1 nuclear localization, and cell invasion (Fig. 6M). We next knocked down the most abundant RSK family members and found that loss of RSK1, but not RSK2 or RSK3, drastically inhibited EPHA2 S897 phosphorylation, prevented ECM stiffness-induced LYN activation and recruitment to EPHA2, and inhibited cell EMT and invasion induced by increasing rigidities (Fig. 6F–I and S6H–L).

SRC (Proto-oncogene tyrosine-protein kinase Src) up-regulates the activity of EPHA2 by phosphorylation at Tyr594 (TYVDPHTyEDPNQAV).
  Evidence (PMID 24457997; Homo sapiens): SRC phosphorylates EPHA2 on Tyr594 . It is therefore likely that this phosphorylation site is included in the binding motif of an additional signalling molecule required for cell transformation.

CBL (E3 ubiquitin-protein ligase CBL) destabilizes EPHA2 by binding.
  Evidence (PMID 12496371; Homo sapiens): In our present study, we demonstrate that ligand-mediated stimulation causes EphA2 to be internalized and degraded. The mechanism of this response involves ligand-mediated autophosphorylation of EphA2, which promotes an association between EphA2 and the c-Cbl adaptor protein. We also show that c-Cbl promotes stimulation-dependent EphA2 degradation.

EPHB6 (Ephrin type-B receptor 6) down-regulates the activity of EPHA2 by binding.
  Evidence (PMID 25239188; Homo sapiens, MCF-7 cell): EphB6 is frequently silenced in invasive and metastatic cancers; however, its role in cancer progression is poorly understood. Here we show that EphB6 interacts with EphA2 and suppresses EphA2-mediated promotion of anoikis resistance in MCF7 breast cancer cells.

SLA (Src-like-adapter) destabilizes EPHA2 by binding; target modified by phosphorylation:Tyr594.
  Evidence (PMID 24457997; Homo sapiens, JURKAT cell): These data are consistent with a model where SLAP induces Ephrin-independent EPHA2 degradation.   This activity is independent from CBL but requires SLAP SH3 interaction with the ubiquitination factor UBE4A and SLAP SH2 interaction with pTyr594-EPHA2.

regorafenib (chemical) down-regulates the activity of EPHA2 by chemical inhibition.
  Evidence (PMID 24756792; Homo sapiens): In biochemical in vitro or cell-based assays, Regorafenib or its major human active metabolites M-2 and M-5 inhibited the activity of RET,VEGFR 1-3, KIT, PDGFR-alpha, PDGFR-beta, FGFR1, FGFR2, TIE2, DDR2, TrkA, Eph2A, RAF-1, BRAF, BRAFV600E, SAPK2, PTK5, and Abl at concentrations that can be achieved clinically.

ACP1 (Low molecular weight phosphotyrosine protein phosphatase) down-regulates the activity of EPHA2 by dephosphorylation at Tyr772 (EDDPEATyTTSGGKI), Tyr588 (QLKPLKTyVDPHTYE), Tyr960 (GHQKRIAySLLGLKD), Tyr575 (RQSPEDVyFSKSEQL), Tyr594 (TYVDPHTyEDPNQAV).
  Evidence (PMID 21538645; in vitro): The SAM domain tyrosine Y960 which has been implicated in downstream PI3K signaling is dephosphorylated exclusively by HCPTP-B. The activation loop tyrosine (Y772) which directly controls kinase activity is dephosphorylated about six times faster by HCPTP-A. In contrast, the juxtamembrane tyrosines (Y575, Y588 and Y594) which are implicated in both control of kinase activity and downstream signaling are dephosphorylated by both variants with similar rates

HIC1 (Hypermethylated in cancer 1 protein) represses the expression of EPHA2 by transcriptional regulation (indirect).
  Evidence (PMID 22184117; Homo sapiens, breast epithelial cell): The receptor tyrosine kinase EphA2 is a direct target gene of hypermethylated in cancer 1 (HIC1). we observe that inactivation of endogenous HIC1 through RNA interference in normal breast epithelial cells results in the up-regulation of EphA2 and is correlated with increased cellular migration. chromatin immunoprecipitation (ChIP) and sequential ChIP experiments demonstrate that endogenous HIC1 proteins are bound, together with the MTA1 corepressor, to the EphA2 promoter in WI38 cells.

MTA1 (Metastasis-associated protein MTA1) represses the expression of EPHA2 by transcriptional regulation (indirect).
  Evidence (PMID 22184117; Homo sapiens, breast epithelial cell): The receptor tyrosine kinase EphA2 is a direct target gene of hypermethylated in cancer 1 (HIC1). we observe that inactivation of endogenous HIC1 through RNA interference in normal breast epithelial cells results in the up-regulation of EphA2 and is correlated with increased cellular migration. chromatin immunoprecipitation (ChIP) and sequential ChIP experiments demonstrate that endogenous HIC1 proteins are bound, together with the MTA1 corepressor, to the EphA2 promoter in WI38 cells.